Daijokito
KEGG drug D07006

Properties:
- Component: Magnolia bark, Rhubarb, Immature orange, Sodium sulfate, dried

Efficacy:
- Antihypertensive, Laxative, Sedative

Classification:
- Therapeutic category of drugs in Japan > 5  Crude drugs and Chinese medicine formulations > 52  Traditional Chinese medicines > 520  Traditional Chinese medicines > 5200  Traditional Chinese medicines

Comment:
- Therapeutic category: 5200
- Product: D07006<JP>

Cross-references:
- PubChem: 51091348
